hsa-miR-3614-5p
Homo sapiens, miRTarBase

Content: experimentally tested microRNA to target interactions; genes are those of the organism named

Repressed targets with strong evidence (1):
- MCL1 (MCL1 apoptosis regulator, BCL2 family member): Luciferase reporter assay, Western blotting, qRT-PCR, Flow cytometry (site UACUUCUUAGAAAGUCCAAGUGU); PMID 35457012

Weak evidence from HITS-CLIP, PMID 19536157 (6):
- CALN1 (calneuron 1)
- KAT7 (lysine acetyltransferase 7)
- BRAP (BRCA1 associated protein)
- NUP205 (nucleoporin 205)
- TIGAR (TP53 induced glycolysis regulatory phosphatase)
- HOXD9 (homeobox D9)

Weak evidence from HITS-CLIP, PMID 22927820 (2):
SAR1B, EIF2AK2

Weak evidence from HITS-CLIP, PMID 23313552 (49):
DARS2, EVI5, MDM2, SLC25A34, TRUB2, CD300LG, SLC35D2, TMEM216, MNT, BRIX1, GP5, SFT2D2, CD209, AKNA, TNFRSF10B, DNAJC28, HAUS5, TMPRSS12, LHX4, GXYLT2, CYCS, AS3MT, CACNG8, PNMA2, RNASEH2B,
PDXK, ZNF451, COX18, C1orf174, SLC27A1, PLCXD1, MRNIP, ZFP64, TMCO1, WDR73, GPKOW, ACBD7, CCSER2, NNMT, CLCC1, DCUN1D5, GABPB1, ZNF850, RAB33B, CENPM, SINHCAF, PTK6, GEMIN4, SIRAL2

Weak evidence from HITS-CLIP, PMID 23706177 (4):
PRIM2, RFC2, SLC11A2, ZNF584

Weak evidence from HITS-CLIP, PMID 23824327 (40):
GNL1, PLCE1, PCDHA6, ULK2, ZNF500, ZNF674, IRGQ, ZNF583, OR9Q1, JMJD1C, SLC10A6, WIZ, MPHOSPH8, POLR3D, RABAC1, PAQR5, MAST3, ENO4, GPR75, SLC16A5, SEPTIN9, ZNF831, RPH3AL, SIGLEC14, SMTNL2,
HSD17B12, ZNF43, ARSK, F2, B3GNT6, MAK, SERPINA3, ZNF607, PAK4, ZNF766, ABHD17B, CELSR3, CLEC7A, ZC3H8, FOXN3

Weak evidence from HITS-CLIP, PMID 27418678 (4):
CASTOR2, CERS4, REEP5, SLC25A53

Weak evidence from PAR-CLIP, PMID 20371350 (3):
- PARP2 (poly(ADP-ribose) polymerase 2)
- C11orf24 (chromosome 11 open reading frame 24)
- PGGT1B (protein geranylgeranyltransferase type I subunit beta)

Weak evidence from PAR-CLIP, PMID 21572407 (7):
- C19orf47 (chromosome 19 open reading frame 47)
- LRIG3 (leucine rich repeats and immunoglobulin like domains 3)
- RRS1 (regulator of ribosome synthesis 1)
- RB1 (RB transcriptional corepressor 1)
- TNRC18P2 (trinucleotide repeat containing 18 pseudogene 2)
- MAP2K4 (mitogen-activated protein kinase kinase 4)
- ZNF460 (zinc finger protein 460)

Weak evidence from PAR-CLIP, PMID 22012620 (5):
TRIM71 PACS1 CECR2 IGBP1 AACS

Weak evidence from PAR-CLIP, PMID 22100165 (5):
- PRKCB (protein kinase C beta)
- RMP64 (ribonuclease MRP subunit p64)
- SUSD5 (sushi domain containing 5)
- TPT1 (tumor protein, translationally-controlled 1)
- WNT9B (Wnt family member 9B)

Weak evidence from PAR-CLIP, PMID 22291592 (7):
ZNF620, TMEM242, FYRD1, MC2R, GUCY1A2, SLC13A4, SEC63

Weak evidence from PAR-CLIP, PMID 23446348 (8):
- ADAP1 (ArfGAP with dual PH domains 1)
- ALDH9A1 (aldehyde dehydrogenase 9 family member A1)
- EBNA1BP2 (EBNA1 binding protein 2)
- YRDC (yrdC N6-threonylcarbamoyltransferase domain containing)
- CDK19 (cyclin dependent kinase 19)
- PRIM1 (DNA primase subunit 1)
- ZNF799 (zinc finger protein 799)
- CERT1 (ceramide transporter 1)

Weak evidence from PAR-CLIP, PMID 23592263 (28):
- AP1S3 (adaptor related protein complex 1 subunit sigma 3)
- APOBEC3F (apolipoprotein B mRNA editing enzyme catalytic subunit 3F)
- BAMBI (BMP and activin membrane bound inhibitor)
- BDNF-AS (BDNF antisense RNA)
- CA6 (carbonic anhydrase 6)
- CEP97 (centrosomal protein 97)
- DCPS (decapping enzyme, scavenger)
- EMC7 (ER membrane protein complex subunit 7)
- GAP43 (growth associated protein 43)
- GSPT1 (G1 to S phase transition 1)
- H3-3B (H3.3 histone B)
- H3-5 (H3.5 histone)
- HEATR3 (HEAT repeat containing 3)
- JOSD1 (Josephin domain containing 1)
- MSMO1 (methylsterol monooxygenase 1)
- NACC1 (nucleus accumbens associated 1)
- PEX10 (peroxisomal biogenesis factor 10)
- RHD (Rh blood group D antigen)
- RPL22L1 (ribosomal protein L22 like 1)
- RSKR (ribosomal protein S6 kinase related)
- SHCBP1 (SHC binding and spindle associated 1)
- TAF1D (TATA-box binding protein associated factor, RNA polymerase I subunit D)
- TBC1D19 (TBC1 domain family member 19)
- TRAF5 (TNF receptor associated factor 5)
- TRPM7 (transient receptor potential cation channel subfamily M member 7)
- ZFAND4 (zinc finger AN1-type containing 4)
- ZNF844 (zinc finger protein 844)
- ZNRF3 (zinc and ring finger 3)

Weak evidence from PAR-CLIP, PMID 24398324 (1):
SLC12A5

Weak evidence from PAR-CLIP, PMID 26701625 (4):
- TULP3 (TUB like protein 3)
- SLC5A5 (solute carrier family 5 member 5)
- MYO18A (myosin XVIIIA)
- FBRS (fibrosin)

Weak evidence from PAR-CLIP, PMID 27292025 (55):
AKR7A2, ATOX1, ATP6V0A2, BRIP1, C17orf75, CD180, CHMP1B, COLGALT1, CRPPA, CSE1L, DCPH1, DYNC1LI2, GMPPB, GNE, GPRASP3, HACE1, HAUS3, IRAK2, KBTBD12, KRTAP9-6, LIPG, MCCC2, MCM9, MED7, MICAL2,
MRPS21, MTHFD1, NT5DC3, PPP1R15A, PRECSIT, PRPS1, RBM4B, RNF125, RPL24, SCO1, SCRG1, SFMBT2, SGSM2, SGTB, SH3RF2, SHMT1, SLC41A2, SP140L, SRSF7, SUSD1, TMED10, TMPRSS4, USP6NL, WASF2, WFDC8,
WHAMM, YWHAB, ZNF35, ZNF619, ZNF699
